SynGO synapse annotation of Septin11
Organism: Rattus norvegicus
Type: Gene Ontology causal activity model
Rationale: Fig1: Septin 11 migrates with the "type II" PSD fraction in cellular fractionation experiments that is also positive for gephyrin, but negative for PSD-95, suggesting these are GABAergic PSDs. This is verified by confocal microscopy in Fig3, where colocalization of septin 11 with GAD terminals is observed (54±4%), more then with vGlut1 synapses (25±2%; numbers from text p17257). Similar numbers are found in cerebellum (Fig3O-S). This is further verified by 2 methods of immunoEM (pre- and post-embedding; Fig4) in the cerebellum where Septin 11 is found in the dendrite an spine neck of synapses (Fig4A-G and 4J-K), and in the spine and PSD-area of some type II symmetric synapses (Fig4H-I ). Labelling on was absent on the presynaptic side or in axons (text p17258). Note: note that this localisation to glutamatergic synapses is a minority (25%) of the general localisation.. Experimental description: M&M:"Three- month-old Sprague-Dawley male rats were used in these and other fractionation experiments." And supplementary info:"Light microscopy Immunocytochemistry of rat brain sections- Briefly, rats from different ages were..." "Preembedding electron microscopy (EM) immunocytochemistry- Briefly, 45 day old rats were anesthetized as described"

Annotated activities:
1. activity of Septin11 [cell fractionation, cell-based assay, confocal microscopy, electron microscopy, immunodetection assay: PMID 19380581]
   occurs in: postsynapse (part of glutamatergic synapse (part of cerebellum)) [PMID 19380581]

Gene products: Septin11